pantothenoylcysteine decarboxylase
Rhea reaction RHEA:15077

Enzyme classification: EC 4.1.1.30, pantothenoylcysteine decarboxylase
Equation: N-[(R)-pantothenoyl]-L-cysteine + H(+) = (R)-pantetheine + CO2
Left side:
- N-[(R)-pantothenoyl]-L-cysteine [N-[(R)-pantothenoyl]-L-cysteinate]: CHEBI:58480; formula C12H21N2O6S, charge -1; SMILES CC(C)(CO)[C@@H](O)C(=O)NCCC(=O)N[C@@H](CS)C(=O)[O-]
- H(+) [hydron]: CHEBI:15378; formula H, charge 1; SMILES [H+]
Right side:
- (R)-pantetheine [pantetheine]: CHEBI:16753; formula C11H22N2O4S, charge 0; SMILES CC(C)(CO)[C@@H](O)C(=O)NCCC(=O)NCCS
- CO2 [carbon dioxide]: CHEBI:16526; formula CO2, charge 0; SMILES O=C=O
Reaction SMILES (left to right): CC(C)(CO)[C@@H](O)C(=O)NCCC(=O)N[C@@H](CS)C(=O)[O-].[H+]>>CC(C)(CO)[C@@H](O)C(=O)NCCC(=O)NCCS.O=C=O
Status: approved, chemically balanced.
Gene Ontology function: GO:0050167 pantothenoylcysteine decarboxylase activity
Cross-references: MetaCyc PANTOTHENOYLCYSTEINE-DECARBOXYLASE-RXN; KEGG R02972

Literature: PMID:13438850
